# HDAC4 (histone deacetylase 4)

Organism: Homo sapiens
Source: CollecTRI
Content: signed transcription factor to target gene interactions collected from curated and text-mined resources

Activated targets (4):
- PTGS2 (prostaglandin-endoperoxide synthase 2): TRRUST; PMID 18820298
- TGIF1 (TGFB induced factor homeobox 1): TRRUST; PMID 17610967
- TGIF2 (TGFB induced factor homeobox 2): TRRUST; PMID 17610967
- VCAM1 (vascular cell adhesion molecule 1): TRRUST; PMID 19281832

Repressed targets (9):
- CDKN1A (cyclin dependent kinase inhibitor 1A): TRRUST; PMID 18632985
- CDKN2A (cyclin dependent kinase inhibitor 2A): TRRUST; PMID 18558095
- HOXB13 (homeobox B13): NTNU curated, SIGNOR, TRRUST; PMID 19013255
- IL10 (interleukin 10): TRRUST; PMID 17610967
- MEF2A (myocyte enhancer factor 2A): TRRUST; PMID 10748098, 17179159
- MMP13 (matrix metallopeptidase 13): SIGNOR, TRRUST; PMID 17656568, 19423655
- RUNX2 (RUNX family transcription factor 2): TRRUST; PMID 19509297
- VEGFA (vascular endothelial growth factor A): TRRUST; PMID 19509297
- WT1 (WT1 transcription factor): TRRUST; PMID 18064385

Targets with no sign in the literature, counted as activated by default (11):
- SLC2A4 (solute carrier family 2 member 4): TRRUST; PMID 23899560
- ATF4 (activating transcription factor 4): TRRUST; PMID 24308964
- JUN (Jun proto-oncogene, AP-1 transcription factor subunit): TRRUST; PMID 10523670
- CA9 (carbonic anhydrase 9): TRRUST; PMID 20110259
- PTGES (prostaglandin E synthase): TRRUST; PMID 19115247
- PTPA (protein phosphatase 2 phosphatase activator): TRRUST; PMID 18045992
- HDAC3 (histone deacetylase 3): TRRUST; PMID 11804585
- KLF4 (KLF transcription factor 4): TRRUST; PMID 21118993
- IL5 (interleukin 5): NTNU curated, TRRUST; PMID 16922677
- SMAD4 (SMAD family member 4): TRRUST; PMID 23817620
- RECK (reversion inducing cysteine rich protein with kazal motifs): TRRUST; PMID 22781396
